DNA gyrase subunit B
KEGG ortholog K02470
Symbol: gyrB
EC: 5.6.2.2

Functional classification
KEGG Orthology (KO) > Brite Hierarchies > Protein families: genetic information processing > DNA replication proteins
KEGG Orthology (KO) > Brite Hierarchies > Protein families: genetic information processing > DNA repair and recombination proteins
Enzymes > 5. Isomerases > 5.6  Isomerases altering macromolecular conformation > 5.6.2  Enzymes altering nucleic acid conformation > 5.6.2.2  DNA topoisomerase (ATP-hydrolysing)
DNA replication proteins > Prokaryotic type > DNA Topoisomerases
DNA repair and recombination proteins > Prokaryotic type > DSBR (double strand breaks repair) > NHEJ (non-homologous end-joining) > SHIIR (short-homology-independent illegitimate recombination) > Facilitator

Genes in model organisms
Arabidopsis thaliana (thale cress): GYRB1, GYRB3, GYRB2
Escherichia coli K-12 MG1655: gyrB
Bacillus subtilis subsp. subtilis 168: gyrB
Oryza sativa japonica (Japanese rice): GYRB
Mycobacterium tuberculosis H37Rv: gyrB
Pseudomonas aeruginosa PAO1: gyrB
Synechocystis sp. PCC 6803: gyrB

Cross-references
COG: COG0187
GO: 0003918

References
Funatsuki K et al. acrB mutation located at carboxyl-terminal region of gyrase B subunit reduces DNA binding of DNA gyrase. J Biol Chem 272:13302-8 (1997) PMID:9148951
Nollmann M et al. Thirty years of Escherichia coli DNA gyrase: from in vivo function to single-molecule mechanism. Biochimie 89:490-9 (2007) doi:10.1016/j.biochi.2007.02.012
